Mutation-activated CACNA1A to VGCC-Ca2+ -apoptotic pathway
KEGG network element N00968, Homo sapiens
Type: Variant

Definition:
Ca2+(extracellular) -- CACNA1A* -> Ca2+

Steps:
Step 1: Ca2+(extracellular) (Calcium cation) is converted or moved to Ca2+ (Calcium cation) by CACNA1A*.

Variants:
* 773v1 (CACNA1A*)  CACNA1A mutation

Metabolites:
* Calcium cation (C00076)
* Calcium cation (C00076)

Genes:
* CACNA1A; calcium voltage-gated channel subunit alpha1 A (GeneID 773)

Network maps:
* Spinocerebellar ataxia (nt06462)
* Pathways of neurodegeneration (nt06466)

Pathways:
* Spinocerebellar ataxia (hsa05017)

Diseases:
* Spinocerebellar ataxia (SCA) (H00063)

References:
* Carlson KM et al. Emerging pathogenic pathways in the spinocerebellar ataxias. Curr Opin Genet Dev 19:247-53 (2009) PMID:19345087
* Restituito S et al. The polyglutamine expansion in spinocerebellar ataxia type 6 causes a beta subunit-specific enhanced activation of P/Q-type calcium channels in Xenopus oocytes. J Neurosci 20:6394-403 (2000) PMID:10964945
